# Wif1
Organism: Mus musculus
Protein name: Wnt inhibitory factor 1

Receptors in cell-cell communication lists:
1. Q8BQD1: listed by OmniPath ligrecextra; inhibition
2. Ryk (Inactive tyrosine-protein kinase RYK): listed by LIANA mouse consensus
3. Wnt1 (Proto-oncogene Wnt-1): listed by OmniPath ligrecextra
4. Wnt10a (Protein Wnt-10a): listed by OmniPath ligrecextra; inhibition
5. Wnt10b (Protein Wnt-10b): listed by OmniPath ligrecextra; inhibition
6. Wnt16 (Protein Wnt-16): listed by OmniPath ligrecextra; inhibition
7. Wnt2 (Protein Wnt-2): listed by OmniPath ligrecextra; inhibition
8. Wnt2b (Protein Wnt-2b): listed by OmniPath ligrecextra; inhibition
9. Wnt3 (Proto-oncogene Wnt-3): listed by OmniPath ligrecextra; inhibition
10. Wnt3a (Protein Wnt-3a): listed by OmniPath ligrecextra; inhibition; PMID 19755491
11. Wnt4 (Protein Wnt-4): listed by OmniPath ligrecextra; inhibition; PMID 15555925, 19755491
12. Wnt6 (Protein Wnt-6): listed by OmniPath ligrecextra; inhibition
13. Wnt7a (Protein Wnt-7a): listed by OmniPath ligrecextra; inhibition; PMID 26342861, 22986341, 19755491
14. Wnt7b (Protein Wnt-7b): listed by OmniPath ligrecextra; inhibition
15. Wnt8a (Protein Wnt-8a): listed by OmniPath ligrecextra; stimulation; PMID 23331499, 10201374
16. Wnt9a (Protein Wnt-9a): listed by OmniPath ligrecextra; inhibition; PMID 19755491
17. Wnt9b (Protein Wnt-9b): listed by OmniPath ligrecextra; inhibition